Organism: Escherichia coli
Category: Metabolite Pathway / Drug Action

## Description
Ceftazidime is an injected broad-spectrum third-generation cephalosporin beta-lactam antibiotic used to treat or prevent a variety of bacterial infections, including pneumonia, gynecological infections, bone and joint infections, and septicemia. Ceftazidime exhibits a bactericidal mode of action. It works by binding to and inhibiting bacterial penicillin-binding proteins (PBPs). Upon binding to PBPs, ertapenem inhibits bacterial cell wall synthesis by interfering with the lengthening and strengthening of the peptidoglycan portion of the cell wall, thereby inhibiting cell wall synthesis.

## Proteins
Penicillin-binding protein 1A (mrcA, P02918)

## Compounds and other labels in the diagram
Ceftazidime; D-Alanine; D-Aspartic acid; Penicillin; Peptide

## References
PMID 29126136, PMID 32119447, PMID 3882429, PMID 9278503, PMID 16738553

Pathway: Ceftazidime Action Pathway (SMP0175244, PW176935)